MNXR181650: aldehyde dehydrogenase [NAD(P)+]

Reaction: pentadecanoate (MNXM12597) + NADPH (MNXM738702) = (2E,6E)-farnesal (MNXM1368735) + NADP(+) (MNXM5) + H2O (WATER)
Not balanced or not checked.
EC numbers: 1.2.1.5 (aldehyde dehydrogenase [NAD(P)(+)])

The same reaction in each source database:
- ModelSEED rxn36331 (aldehyde dehydrogenase [NAD(P)+]; ALDEHYDE-DEHYDROGENASE-NADORNOP+-RXN.c.metaexp.2-TRANS6-TRANS-FARNESAL_CPD-8462_NADP_NADPH; ALDH; aldehyde:NAD(P)+ oxidoreductase): H2O + NADP + 4 H+ + 2-trans,6-trans-Farnesal = NADPH + Pentadecylic acid
